smpB to ssrA operon
Bacillus subtilis 168, SubtiWiki

Genes in order:
1. smpB (BSU_33600): tmRNA-binding protein
2. ssrA (BSU_misc_RNA_55): tmRNA

Sigma factor: sigB
